A KEGG ortholog group

[Pathways]
  Virion - Bacteriophages T4 and T7 (map03259)

[Functional classification]
  KEGG Orthology (KO) > Brite Hierarchies > Viral protein families > Viral proteins
  Viral proteins > dsDNA viruses (phages) > Escherichia phage

The ortholog described above: Straboviridae internal protein III
KEGG ortholog K26759
Symbol: ipi3

[References]
  Valerie K et al. Nucleotide sequence and analysis of the 58.3 to 65.5-kb early region of bacteriophage T4. Nucleic Acids Res 14:8637-54 (1986) PMID:3024113
